Organism: Homo sapiens
Source: CORUM
Cell line: HEK293T cells; Caco2A cells; A427 cells
Purification: coimmunoprecipitation
Reference: PMID 14993280

Subunits (2):
- CTNNB1 (catenin beta 1): Catenin beta-1
- CTNNA1 (catenin alpha 1): Catenin alpha-1

Complex: CTNNA1-CTNNB1 complex
Synonyms: Catenin (alpha) - catenin (beta) complex
Functions: beta-catenin binding; signaling; cell-cell adhesion
